Organism: Saccharomyces cerevisiae S288C
EC: 1.14.19.41

## Function
Required to form the C-22(23) double bond in the sterol side chain.

## Reactions catalysed
5,7,24(28)-Ergostatrienol + Hydrogen Ion + NADPH + Oxygen =>  ergosta-5,7,22,24(28)-tetraen-3-β-ol + NADP + Water

Enzyme or complex: C-22 sterol desaturase (Cytochrome P450 61, ERG5, UniProt P54781)